C1a-C2a:*-*:C2c-C2y; C1b-C2x:O2b+*-*+C1y:C2b-C2x; C2b-C1y:*-C2x:C1b+C2c-C1x+C1c; C2c-C1c:*-*:C1a+C1b+C2b-C1a+C1b+C1y
KEGG reaction class RC02767 (atom-type changes at the reaction centre, the different atoms and the matched atoms)

## Substrate-product pairs
trans,trans-Farnesyl diphosphate / beta-Sesquiphellandrene

## Reactions
trans,trans-Farnesyl diphosphate <=> beta-Sesquiphellandrene + Diphosphate (R09976)
